Protein: Mpl (Mpl proto-oncogene, thrombopoietin receptor)
Species: Mus musculus
Database: PhosphoSitePlus regulatory sites
Protein type: Membrane protein, integral; Receptor, cytokine
UniProt: Q08351

Modified sites with a known effect (10):
- S522 phosphorylation: LRHALWPsLPDLHRV | function: activity, induced; phosphorylation | process: cell growth, altered | note: tyrosine phosphorylation of JAK2 | PMID 10918061
- S541 phosphorylation: LRDTAALsPSKATVT | function: activity, induced; phosphorylation | process: cell growth, altered | note: tyrosine phosphorylation of JAK2 | PMID 10918061
- S543 phosphorylation: DTAALSPsKATVTDS | function: activity, induced; phosphorylation | process: cell growth, altered | note: tyrosine phosphorylation of JAK2 | PMID 10918061
- S550 phosphorylation: SKATVTDsCEEVEPS | function: activity, induced; phosphorylation | process: cell growth, altered | note: tyrosine phosphorylation of JAK2 | PMID 10918061
- S565 phosphorylation: LLEILPKsSESTPLP | function: activity, induced; phosphorylation | process: cell growth, altered | note: tyrosine phosphorylation of JAK2 | PMID 10918061
- S566 phosphorylation: LEILPKSsESTPLPL | function: activity, induced; phosphorylation | process: cell growth, altered | note: tyrosine phosphorylation of JAK2 | PMID 10918061
- S568 phosphorylation: ILPKSSEsTPLPLCP | function: activity, induced; phosphorylation | process: cell growth, altered | note: tyrosine phosphorylation of JAK2 | PMID 10918061
- T569 phosphorylation: LPKSSEStPLPLCPS | function: activity, induced; phosphorylation | process: cell growth, altered | note: tyrosine phosphorylation of JAK2 | PMID 10918061
- Y582 phosphorylation: PSQPQMDyRGLQPCL | function: activity, inhibited | process: cell growth, altered | PMID 19996410
- Y616 phosphorylation: THIANHSyLPLSYWQ | function: activity, induced; phosphorylation | process: cell differentiation, altered; transcription, altered; cell growth, altered | protein binding: SHC1 (induced) | note: TPO induced differentiation requires C-terminal, Y616-p. | PMID 10803464; 14726379; 19996410; 8978680
